NYNRIN (Homo sapiens): relations recorded in Comparative Toxicogenomics Database
This database curates links between chemicals and genes. Its gene-to-gene pairs are inferred by rule, often only because both genes are linked to the same chemical, so the cited papers may not show a direct effect.

NYNRIN has its expression controlled by NOG [PMID 27188386].
NYNRIN is affected by 17beta-estradiol [PMID 31614463]; 5-aza-2'-deoxycytidine [PMID 23300844]; Aflatoxin B2 alpha [PMID 30157460]; N(alpha)-methyl-L-tryptophan [PMID 31054353]; Resveratrol [PMID 23557933, 26667767]; S-(1,2-dichlorovinyl)-L-cysteine [PMID 35811015]; acrylamide [PMID 32763439]; aflatoxin B1 [PMID 27153756, 30157460]; benzo[a]pyrene [PMID 27901495]; benzo[e]pyrene [PMID 30157460]; cisplatin [PMID 23300844]; dorsomorphin [PMID 27188386]; doxorubicin [PMID 29803840]; gold molecular entity [PMID 34973136]; lipopolysaccharide [PMID 26667767, 35811015]; methapyrilene [PMID 30157460]; methylmercury chloride [PMID 28001369]; nickel atom [PMID 24768652, 25583101]; phenylmercury acetate [PMID 26272509, 27188386]; silicon dioxide [PMID 25895662]; sunitinib [PMID 31533062]; thimerosal [PMID 27188386]; tris(2-butoxyethyl) phosphate [PMID 29024780]; valproic acid [PMID 28001369, 29154799]; vorinostat [PMID 27188386].